N-acetylmuramate degradation in Shigella sonnei (strain Ss046)

Class: Amino-sugar metabolism

Member: N-acetylmuramic acid 6-phosphate etherase, gene murQ (SSON_2517), UniProt Q3YZB4, EC 4.2.1.126
  N-acetyl-D-muramate 6-phosphate + H2O = N-acetyl-D-glucosamine 6-phosphate + (R)-lactate [RHEA:26410]
  Function: Specifically catalyzes the cleavage of the D-lactyl ether substituent of MurNAc 6-phosphate, producing GlcNAc 6-phosphate and D-lactate. Together with AnmK, is also required for the utilization of anhydro-N-acetylmuramic acid (anhMurNAc) either imported from the medium or derived from its own cell wall murein, and thus plays a role in cell wall recycling.
  Evidence for the pathway: by sequence model
Regulator: HTH-type transcriptional regulator MurR, gene murR (SSON_2516), UniProt Q3YZB5
  Function: Represses the expression of the murPQ operon involved in the uptake and degradation of N-acetylmuramic acid (MurNAc). Binds to two adjacent inverted repeats within the operator region. MurNAc 6-phosphate, the substrate of MurQ, is the specific inducer that weakens binding of MurR to the operator.
